MNXR196521: polynucleotide 3'-phosphatase

Reaction: a polynucleotide without a 3'-phosphate (MNXM1563059) + phosphate (MNXM9) = 3'-Phosphopolynucleotide (MNXM39835) + H2O (WATER)
Not balanced or not checked.
EC numbers: 3.1.3.32 (polynucleotide 3'-phosphatase)

The same reaction in each source database:
- MetaCyc POLYNUCLEOTIDE-3-PHOSPHATASE-RXN: a 3'-phosphopolynucleotide + H2O => a polynucleotide without a 3'-phosphate + phosphate
